LldR regulon
Rhodobacterales bacterium HTCC2654, RegPrecise 3

Biological process: Lactate utilization
Effector: L-lactate
Regulator family: GntR/Others
Regulator locus tag: RB2654_23238
Regulog: LldR - Rhodobacterales
Regulator type: Transcription factor
Regulation mode: repressor
Size: 2 genes in 2 operons
Method: comparative genomics reconstruction; positions are relative to the first gene's start codon

Regulated operons:
Operon dld
  Site: GTGGTCAATAATATTTACCAC at -112 (score 5.1)
  dld (RB2654_23243): D-Lactate dehydrogenase
Operon lldR
  Site: GTGGTAAATATTATTGACCAC at -170 (score 5.3)
  lldR (RB2654_23238): Lactate-responsive regulator LldR, GntR family
